Reaction: H(+) [side 1] + ADP [side 1] + yersiniose A [side 1] + phosphate [side 1] = ATP [side 1] + yersiniose A [side 2] + H2O [side 1]
Mass and charge balanced. Transport between compartments.
Compounds:
- H(+) (MNXM1; mnx:PROTON), H, charge 1, SMILES [H+]
- ADP (MNXM40333; chebi:456216), C10H12N5O10P2, charge -3, SMILES NC1=NC=NC2=C1N=CN2[C@@H]1O[C@H](COP(=O)([O-])OP(=O)([O-])[O-])[C@@H](O)[C@H]1O
- yersiniose A (MNXM89257; metacycM:CPD-9397), C8H16O5, charge 0, SMILES C[C@@H](O)[C@@]1(O)C[C@@H](O)[C@H](O)O[C@@H]1C
- phosphate (MNXM9; chebi:43474), HO4P, charge -2, SMILES [H]OP(=O)([O-])[O-]
- ATP (MNXM3; chebi:30616), C10H12N5O13P3, charge -4, SMILES NC1=NC=NC2=C1N=CN2[C@@H]1O[C@H](COP(=O)([O-])OP(=O)([O-])OP(=O)([O-])[O-])[C@@H](O)[C@H]1O
- H2O (WATER; mnx:WATER), H2O, charge 0, SMILES [H]O[H]

The same reaction in each source database:
- ModelSEED: H2O [inside] + ATP [inside] + (3,6-dideoxy-4-C-(1-hydroxyethyl)-D-xylo-hexose [outside] = ADP [inside] + Phosphate [inside] + H+ [inside] + (3,6-dideoxy-4-C-(1-hydroxyethyl)-D-xylo-hexose [inside]

Names: monosaccharide-transporting ATPase; 3.6.3.17-RXN.ce.metaexp.CPD-9397_CPD-9397; ATP phosphohydrolase (monosaccharide-importing)
EC numbers: 3.6.3.17 (Transferred entry: 7.5.2.8)
Source identifiers: ModelSEED rxn18429
MetaNetX MNXR174751
